# ERMN
Type: protein
Organism: Homo sapiens
Identifier: Q8TAM6
Protein name: Ermin

Curated causal relations that act on it:
NKX2-2 (Homeobox protein Nkx-2.2) increases the expression of ERMN by transcriptional regulation.
  Evidence (PMID 21221725): Further study revealed that Nkx2.2 could bind JN promoter and its overexpression increase the promoter activity of JN.